Epidermolysis Bullosa Simplex Kobner
Organism: Homo sapiens
Source: DisGeNet, disease

Members (3):
1. ITGB4, KRT14, KRT5